NF-kB signaling and ARTD family members
Homo sapiens pathway, WikiPathways WP5527
Classified as: viral infectious disease; prostate carcinoma; nuclear factor kappa B signaling pathway; hepatocellular carcinoma

NF-κB binds to and represses the PARP10 promoter, resulting in transcriptional suppression in hepatocellular carcinoma.

In prostate carcinoma resistant to gemcitabine, constitutive activation of NF-κB signaling is crucial, and elevated levels of PARP14 (ARTD8) are associated with poor patient outcomes.

PARP14 plays a key role in cell survival and is essential for sustaining NF-κB signaling. Mechanistically, the reduction in NF-κB signaling is attributed to decreased phosphorylation of IκBα.

The canonical NF-κB pathway is activated in response to viral infections. Mechanistically, the binding of 5′-triphosphate-modified RNA to RIG-I complexes enhances its interaction with MAVS, activating the IKK complex, which leads to IκBα degradation and the release of NF-κB dimers. Interestingly, the catalytically inactive RNA-binding protein PARP13 (ARTD13) restricts the replication of oncogenic viruses by stabilizing the activated RIG-I complex's binding to MAVS, thus enhancing NF-κB signaling. This suggests that PARP13 may play a protective role against malignant transformation and cancer progression.

PARP12 localizes to p62/SQSTM1 foci, and its activity is essential for initiating the NF-κB signaling cascade.

ER-stress-induced inflammation and activation of the unfolded protein response (UPR) are transmitted through ER-associated stress sensors. These sensors significantly contribute to tumor progression and metastasis in an NF-κB-dependent manner. Mechanistically, activated IRE-1α recruits TRAF2, which activates the canonical pathway via IKK, leading to the release of NF-κB dimers. Simultaneously, PERK triggers an eIF2α-dependent reduction in translation, lowering overall IκB levels and shifting the equilibrium from complexed, inactive NF-κB to a free, transiently active form. During ER stress, PARP16, an ER-anchored protein, modifies itself and two stress sensors, IRE-1α and PERK. Activation of PARP16 promotes IRE-1α and PERK signaling, even in the absence of ER stress, and is crucial for their activity during the UPR.

Both PARP1 (ARTD1) and its enzymatic activity are linked to increased NF-κB signaling. In TNFα-stimulated NIH3T3 fibroblasts lacking PARP1, NF-κB target gene expression is suppressed, despite NF-κB being localized in the nucleus. Moreover, LPS treatment of wild-type or PARP1-deficient mice reinforces the involvement of PARP1 in NF-κB's transcriptional activity. Mechanistically, LPS-dependent NF-κB activation in primary murine fibroblasts is driven by the interaction of PARP1 with transcriptional coactivators CREB-binding protein (CBP) and p300. This complex formation leads to PARP1 acetylation, enabling the PARP1-CBP-p300 complex to interact with the p50 subunit of NF-κB, thus activating NF-κB signaling and initiating the transcription of proinflammatory cytokines, chemokines, transcription factors, and other inflammatory mediators.

In non-canonical NF-κB signaling, NF-κB2 processing is regulated by NIK, which is downregulated by non-canonical IKK TBK1. In an NF-κB-independent context, TBK1 activates IRF3 in response to viral infections. Notably, TBK1 kinase activity and antiviral response efficacy are negatively regulated by PARP7 (ARTD14/TIPARP)-mediated ADP-ribosylation.

In HeLa and U2OS cells, PARP10 inhibits IKK complex activation and NF-κB signaling. Mechanistically, PARP10 reduces K63-linked polyubiquitination of NEMO, which prevents IKK complex assembly and activation.

Inspired by Figure 1 and associated description in Boehi et al. (2021).

Interactions (the order is not curated; it follows the arrows of the diagram):
1. ([Cytokine receptor], TNF receptor, [T-cell receptor], [B-cell receptor]) -> IKBKG:CHUK:IKBKB complex
2. IKBKG:CHUK:IKBKB complex <-> PARP10 (dashed line)
3. IKBKG:CHUK:IKBKB complex <-> PARP14 (dashed line)
4. IKBKG:CHUK:IKBKB complex -> NFKBIA
5. PARP10 -> GSK3B
6. NFKBIA binds NFKB1:RELA (CLDN6):NFKB2:RELB:REL (TFPI2) complex
7. NFKB1:RELA (CLDN6):NFKB2:RELB:REL (TFPI2) complex binds NFKB1:RELA (CLDN6):NFKB2:RELB:REL (TFPI2) complex
8. NFKB1:RELA (CLDN6):NFKB2:RELB:REL (TFPI2) complex -> NFKB1:RELA (CLDN6):NFKB2:RELB:REL (TFPI2) complex
9. NFKB1:RELA (CLDN6):NFKB2:RELB:REL (TFPI2) complex -> RBX1:SKP1:CUL1:BTRC complex
10. RBX1:SKP1:CUL1:BTRC complex -> NFKBIA
11. NFKBIA -> NFKBIA
12. NFKB1:RELA (CLDN6):NFKB2:RELB:REL (TFPI2) complex -| PARP1 [nucleus]; PARP1 [nucleus] -| NFKB1:RELA (CLDN6):NFKB2:RELB:REL (TFPI2) complex (dashed line)
13. NFKB1:RELA (CLDN6):NFKB2:RELB:REL (TFPI2) complex -| PARP10 [nucleus]
14. NFKB1:RELA (CLDN6):NFKB2:RELB:REL (TFPI2) complex <-> EP300:CREBBP:PARP1 complex (dashed line)
15. TNF receptor -> MAP3K14
16. MAP3K14 -> CHUK
17. CHUK -> NFKB2:RELB complex
18. NFKB2:RELB complex -> RBX1:SKP1:CUL1:BTRC complex
19. RBX1:SKP1:CUL1:BTRC complex -> NFKB2:RELB complex
20. NFKB2:RELB complex -> NFKB2:RELB complex
21. ZC3HAV1 <-> MAVS:RIGI complex (dashed line)
22. MAVS:RIGI complex -> IKBKG:CHUK:IKBKB complex
23. TIPARP -> TBK1
24. TBK1 -> MAP3K14
25. PARP12 -> NFKB1:RELA (CLDN6):NFKB2:RELB:REL (TFPI2) complex
26. PARP16 [endoplasmic reticulum] -> EIF2AK3
27. PARP16 [endoplasmic reticulum] -> ERN1
28. PARP1 [nucleus] -> IKBKG:CHUK:IKBKB complex
29. PARP1 [nucleus] -> NFKB1:RELA (CLDN6):NFKB2:RELB:REL (TFPI2) complex

Genes and proteins (29): IKBKG, CHUK, IKBKB, NFKBIA, EIF2AK3, ERN1, EP300, CREBBP, PARP10, GSK3B, MAVS, RIGI, ZC3HAV1, PARP14, PARP12, PARP1, TIPARP, TBK1, MAP3K14, NFKB2, RELB, RBX1, SKP1, CUL1, BTRC, NFKB1, CLDN6, TFPI2, PARP16

Linked pathways: NF-kB; Cytokine receptor; T-cell receptor; B-cell receptor; JAK/STAT; Wnt/Beta-catenin; MAPK; AKT
Diagram labels: Legend; ARTD family members and signaling pathways; Non-enzymatic / unknown; Canonical NFKB signaling; Non-canonical NFKB signaling; SCF-bTrCP; NFKB; p100; p52
Notes on components:
- IKBKG: "NEMO" in source
- CHUK: "IKK1" in source
- IKBKB: "IKK2" in source
- NFKBIA: "IKB" in source
- EIF2AK3: "PERK" in source
- ERN1: "IRE-1a" in source
- EP300: "p300" in source
- CREBBP: "CBP" in source
- RIGI: "RIG-I" in source
- ZC3HAV1: "PARP13" in source
- TIPARP: "PARP7" in source
- MAP3K14: "NIK" in source
- NFKB2: "P100" in source
- NFKB2: "P52" in source